# CymR regulon

Organism: Clostridium butyricum 5521
Source: RegPrecise 3
Regulator type: Transcription factor
Regulation mode: repressor
Size: 9 genes in 2 operons
Method: comparative genomics reconstruction; positions are relative to the first gene's start codon

Regulated operons:
Operon cysT-cysW-cysA-aprA-aprB-cysD-cysN
  Site: TAATTCATAGTAATTCTATAAGAATAA at -81 (score 5.6)
  cysT (CBY_3239): Sulfate transport system permease protein CysT
  cysW (CBY_3240): Sulfate transport system permease protein CysW
  cysA (CBY_3241): Sulfate and thiosulfate import ATP-binding protein CysA (EC 3.6.3.25)
  aprA (CBY_3242): Adenylylsulfate reductase alpha-subunit (EC 1.8.99.2)
  aprB (CBY_3243): Adenylylsulfate reductase beta-subunit (EC 1.8.99.2)
  cysD (CBY_3244): sulfate adenylyltransferase, small subunit
  cysN (CBY_3245): Sulfate adenylyltransferase subunit 1 (EC 2.7.7.4)
Operon mccB-mccA
  Site: TAATTCCAAGTAAACAAATAGTAATAG at -100 (score 5.5)
  mccB (CBY_1162): Cystathionine gamma-lyase (EC 4.4.1.1)
  mccA (CBY_1163): Cystathionine beta-synthase (EC 4.2.1.22)

Biological process: Cysteine metabolism
Regulator family: Rrf2
Regulator locus tag: CBY_1066
Regulog: CymR - Clostridia-1
